Protein: mos (MOS proto-oncogene, serine/threonine kinase L homeolog)
Species: Xenopus laevis
Database: PhosphoSitePlus regulatory sites
Protein type: EC 2.7.11.1; KINASE; Kinase, protein; Oncoprotein; Protein kinase, Other; Protein kinase, Ser/Thr (non-receptor)
UniProt: P12965

Modified sites with a known effect (2):
- S3 phosphorylation: _____MPsPIPVERF | function: protein stabilization; enzymatic activity, induced | note: necessary for oocyte maturation and the spindle assembly checkpoint; in Xenopus oocytes, not cell lines | PMID 12426378; 16809767
- S105 phosphorylation: NSLASRQsFWAELNA | domain Pkinase | function: enzymatic activity, inhibited | note: dephosphorylation of S105 is necessary for the mitotic activation of Mos | PMID 16809767
